Otlertuzumab Drug Metabolism (SMP0130136)

Organism: Homo sapiens
Category: Metabolic

Compounds and other labels in the diagram
Amino acids; Protein